Olfr218 (MGI:MGI:3030052)
GO-CAM causal activity model. Organism: Mus musculus.

Annotated activities:
- Or10j3 acts causally upstream of or within sensory perception of smell [sequence alignment: PMID 14611657]
- Or10j3 acts causally upstream of or within G protein-coupled receptor signaling pathway [sequence alignment: PMID 14611657]
- Or10j3 has olfactory receptor activity [sequence alignment: PMID 14611657]
Other statements:
- Or10j3 (located in membrane) [sequence alignment: PMID 14611657]